Reaction: D-ribose = D-ribulose
Mass and charge balanced.
Compounds:
- D-ribose (MNXM1108051; chebi:47013), C5H10O5, charge 0, SMILES OC[C@H]1OC(O)[C@H](O)[C@@H]1O
- D-ribulose (MNXM1371690; chebi:17173), C5H10O5, charge 0, SMILES O=C(CO)[C@H](O)[C@H](O)CO

The same reaction in each source database:
- SABIO-RK: D-Ribose = D-Ribulose
- VMH: D-ribose => D-ribulose

Names: xylose isomerase
EC numbers: 5.3.1.5 (xylose isomerase)
Source identifiers: SABIO-RK 558, VMH DRIBI
MetaNetX MNXR197816
